Compound: Sterculic acid
KEGG compound C08366

[Properties]
- Formula: C19H34O2
- Exact mass: 294.2559
- Mol weight: 294.47

[Pathways]
- Biosynthesis of plant secondary metabolites (map01060)

[Classification]
- Lipids > FA  Fatty acyls > FA01 Fatty Acids and Conjugates > FA0114 Carbocyclic fatty acids
- Phytochemical compounds > Fatty acids related compounds > Fatty acids > Others

[Cross-references]
- CAS: 738-87-4
- PubChem: 10562
- LIPIDMAPS: LMFA01140018
- KNApSAcK: C00001239
- NIKKAJI: J12.302A
